MNXR99381: Fatty acid omega oxidation(w-OHMC10-->DC10)c

Reaction: 2 NADH (MNXM10) + 3 H(+) (MNXM1) + decanedioate (MNXM730743) = 10-hydroxydecanoate (MNXM3785) + 2 NAD(+) (MNXM8) + H2O (WATER)
Mass and charge balanced.

The same reaction in each source database:
- BiGG FAOXOHMC10DC10c (Fatty acid omega oxidation(w-OHMC10-->DC10)c): 3 H+ + 2 Nicotinamide adenine dinucleotide - reduced + Sebacicacid = H2O H2O + 2 Nicotinamide adenine dinucleotide + W-hydroxydecanoicacid
- VMH FAOXOHMC10DC10c: Water + 2 Nicotinamide adenine dinucleotide + w-hydroxydecanoicacid => 3 h + 2 Nicotinamide adenine dinucleotide - reduced + sebacicacid
